Relations of Homo sapiens BCAM in PhosphoSitePlus, through Pathway Commons

BCAM has its phosphorylation controlled by CSNK2A1 [PMID 15975931, 24275569]; GSK3B [PMID 15975931]; PRKACA [PMID 15975931, 23312004, 23911959, 24719451, 27251275, 27362937 and 1 more].